GIT2 (Homo sapiens): relations recorded in Comparative Toxicogenomics Database
Gene-to-gene relations here were derived automatically, often by joining two papers through a shared chemical. They need not mean that one gene acts on the other.

GIT2 has its expression controlled by NOG [PMID 27188386].
GIT2 is affected by (-)-epigallocatechin 3-gallate [PMID 22079256]; 5-aza-2'-deoxycytidine [PMID 21095227]; Arsenic Trioxide [PMID 15761015]; CGP 52608 [PMID 28238834]; Delta(9)-tetrahydrocannabinol [PMID 29691375]; FR900359 [PMID 37730182]; Lactic Acid [PMID 30851411]; N(alpha)-methyl-L-tryptophan [PMID 31054353]; Resveratrol [PMID 18089832]; all-trans-retinoic acid [PMID 33167477]; atrazine [PMID 22378314, 25929836]; benzo[a]pyrene diol epoxide I [PMID 19150397]; bisphenol A [PMID 31601247, 33376534]; caffeine [PMID 35688186]; carbamazepine [PMID 24752500]; coumarin [PMID 35688186]; diclofenac [PMID 24752500]; dorsomorphin [PMID 27188386]; ethyl methanesulfonate [PMID 23649840]; formaldehyde [PMID 23649840, 27905399]; fulvestrant [PMID 31601247]; lead(0) [PMID 19921347]; methyl methanesulfonate [PMID 23649840]; paracetamol [PMID 21420995]; phenylmercury acetate [PMID 26272509, 27188386].
GIT2 is affected by potassium chromate [PMID 22079256]; thimerosal [PMID 27188386]; torcetrapib [PMID 23228038]; trichostatin A [PMID 24935251]; valproic acid [PMID 19101580, 23179753, 24383497, 24935251, 25192806, 25979313 and 3 more].
GIT2 is in a complex with RORA.